Organism: Homo sapiens

Regulation collected from pathway and interaction resources:
- Binding partners, no direction known: PAK1 [SPIKE; PMID 20936779]

Intercellular roles and location: intracellular

Target: ZNF823
Identifier: P16415
Protein name: Zinc finger protein 823